MNXR193692: reaction in the MetaNetX namespace

Reaction: PMF (MNXM01) [side 1] + alpha-D-Rha4NAc-(1->3)-alpha-L-Fuc-(1->4)-beta-D-Glc-(1->3)-alpha-D-GalNAc-PP-Und (MNXM1132634) [side 2] = PMF (MNXM01) [side 2] + alpha-D-Rha4NAc-(1->3)-alpha-L-Fuc-(1->4)-beta-D-Glc-(1->3)-alpha-D-GalNAc-PP-Und (MNXM1132634) [side 1]
Mass and charge balanced. Transport between compartments.
EC numbers: 7.5.99.a

The same reaction in each source database:
- MetaCyc RXN-22142: alpha-D-Rha4NAc-(1->3)-alpha-L-Fuc-(1->4)-beta-D-Glc-(1->3)-alpha-D-GalNAc-PP-Und [inside] + H+ [outside] => alpha-D-Rha4NAc-(1->3)-alpha-L-Fuc-(1->4)-beta-D-Glc-(1->3)-alpha-D-GalNAc-PP-Und [outside] + H+ [inside]
